molybdenum cofactor biosynthesis protein A2 molybdopterin biosynthetic protein MoeA (moeA2, PA3028)

Organism: Pseudomonas aeruginosa PAO1
Location: Cytoplasmic
General function: cofactor biosynthetic process, Mo-molybdopterin cofactor biosynthetic process, molybdopterin cofactor biosynthetic process